Class: enzyme

Members:
1. leucine rich repeat kinase 1: LRRK1 (leucine rich repeat kinase 1)
2. leucine rich repeat kinase 2: LRRK2 (leucine rich repeat kinase 2)

Target family: Leucine-rich repeat kinase (LRRK) family